# calciquestrin (CASQ)
Organism: Homo sapiens
Source: TCDB, family

Members (5):
- CASQ1, CASQ2, PDIA3, TMX1, TMX3